enterobactin synthase

Organism: Escherichia coli K-12

Subunits:
Isochorismatase (entB, UniProt P0ADI4), 2 copies, EC 6.3.2.14; 3.3.2.1. Involved in isochorismatase activity. Required for production of 2,3-DHB. Also serves as an aryl carrier protein and plays a role in enterobactin assembly.
4'-phosphopantetheinyl transferase entD (entD, UniProt P19925), EC 2.7.8.-. Involved in magnesium ion binding. Catalyzes the transfer of the 4'-phosphopantetheine moiety from coenzyme A to apo-domains of both entB (an ArCP domain) and entF (a PCP domain). Plays an essential role in the assembly of the enterobactin.
Enterobactin synthase component F (entF, UniProt P11454), EC 2.7.7.-. Involved in ligase activity. Activates the carboxylate group of L-serine via ATP- dependent PPi exchange reactions to the aminoacyladenylate, preparing that molecule for the final stages of enterobactin synthesis. Holo-entF acts as the catalyst for the formation of the three amide and three ester bonds present in the cyclic (2,3- dihydroxybenzoyl)serine trimer enterobactin, using seryladenylate and acyl-holo-entB (acylated with 2,3-dihydroxybenzoate by entE).
Enterobactin synthase component E (entE, UniProt P10378), 2 copies, EC 6.3.2.14; 2.7.7.58; 2.5.1.-. Involved in catalytic activity. Activates the carboxylate group of 2,3-dihydroxy- benzoate (2,3-DHB), via ATP-dependent PPi exchange reactions, to the acyladenylate. Then, catalyzes the acylation of holo-entB with 2,3-DHB adenylate, preparing that molecule for amide bond formation with L-serine.

Reactions catalysed:
6 Adenosine triphosphate + 3 L-Serine + 3 2,3-Dihydroxybenzoic acid => 6 Adenosine monophosphate + enterobactin + 6 Pyrophosphate + 3 Hydrogen Ion
Adenosine triphosphate + 2,3-Dihydroxybenzoic acid => Pyrophosphate + (2,3-Dihydroxybenzoyl)adenylic acid